Metaphloem, root meristem
Arabidopsis thaliana, GreenCells

Tissue: root meristem

Markers from single-cell data (lncRNA) (1):
- STRG.8749
